# hsa-miR-122-5p

Organism: Homo sapiens
Source: miRTarBase
Content: experimentally tested microRNA to target interactions; genes are those of the organism named

Repressed targets with strong evidence (74):
- RHOA (ras homolog family member A): Luciferase reporter assay (site UCUAACAGCCCUCCUCUGCACUCCC, UCUAUCAGCCCUCCUCUGCUCACGC); Luciferase reporter assay, ; PMID 19617899, 19935707
- CDK4 (cyclin dependent kinase 4): Reporter assay; PMID 21750653
- ANXA11 (annexin A11): Luciferase reporter assay, qRT-PCR, Microarray; Luciferase reporter assay, qRT-PCR, Other, Microarray; PMID 19296470, 17612493
- PRKAB1 (protein kinase AMP-activated non-catalytic subunit beta 1): Luciferase reporter assay; PMID 16459310
- MUC1 (mucin 1, cell surface associated): Luciferase reporter assay, Western blotting, qRT-PCR (site CCAGCCAGUGCCAGUGCCAUUCCACUCCACUCA); PMID 38983125
- AACS (acetoacetyl-CoA synthetase): Luciferase reporter assay, qRT-PCR; PMID 19296470
- CYP7A1 (cytochrome P450 family 7 subfamily A member 1): qRT-PCR, Luciferase reporter assay (site CCCUCCUCUCACAGGAAGUCCAG, UGCAGAACACCCUCACCACACAGUCCC); PMID 20351063
- RAC1 (Rac family small GTPase 1): Luciferase reporter assay, ; Microarray, qRT-PCR, Western blot; PMID 19935707, 26540468
- PLK1 (polo like kinase 1): Luciferase reporter assay, Western blotting, qRT-PCR (site GACUGGUGCCUCCUCACUCCC); PMID 32700753
- MECP2 (methyl-CpG binding protein 2): Luciferase reporter assay, qRT-PCR; Luciferase reporter assay, qRT-PCR, Other; PMID 19296470, 17612493
- FOXP1 (forkhead box P1): Luciferase reporter assay, qRT-PCR; PMID 19296470
- WNT1 (Wnt family member 1): Luciferase reporter assay, qRT-PCR, Western blot (site CGAGTACCTCCAGTCACACTCCC, CGAGTACCTCCAGTCTCTCACGC); Luciferase reporter assay, qRT-PCR; PMID 22276989, 27687586
- MAPK11 (mitogen-activated protein kinase 11): Luciferase reporter assay, qRT-PCR; PMID 19296470
- FAM117B (family with sequence similarity 117 member B): Luciferase reporter assay, qRT-PCR; PMID 19296470
- NCAM1 (neural cell adhesion molecule 1): Luciferase reporter assay, qRT-PCR; PMID 19296470
- SOCS1 (suppressor of cytokine signaling 1): GFP reporter assay (site CGCGCCAGCGCGCUCCU, ACACGCACUUCCGCACAUUCCGU); PMID 23348614
- CREB1 (cAMP responsive element binding protein 1): Luciferase reporter assay, qRT-PCR, Western blot (site UUUUUAUCCAAGUGCCACUCCA, UUUUUAUCCAAGUGCAAGCCGA); PMID 28337380
- AXL (AXL receptor tyrosine kinase): Luciferase reporter assay (site UCACCCCCCCACUCCGUCACUCCA); PMID 24113455
- TPD52L2 (TPD52 like 2): Luciferase reporter assay, qRT-PCR; Luciferase reporter assay, qRT-PCR, Other, Microarray; PMID 19296470, 17612493
- P4HA1 (prolyl 4-hydroxylase subunit alpha 1): Luciferase reporter assay; PMID 23178710
- EGLN3 (egl-9 family hypoxia inducible factor 3): Luciferase reporter assay, qRT-PCR (site GCAGACACUCCUUUUUUCCCAGUCCUG); PMID 19296470
- DLAT (dihydrolipoamide S-acetyltransferase): Luciferase reporter assay (site TACATGGTACACAAGTGACACTCCATAT); PMID 38144299
- ALDOA (aldolase, fructose-bisphosphate A): Luciferase reporter assay, qRT-PCR; PMID 19296470
- ADAM17 (ADAM metallopeptidase domain 17): Luciferase reporter assay, qRT-PCR (site GGUUGCGCCACUACACUCCAGCCUGGGUGAC, GGUUGCGCCACUACcCgCaAGCCUGGGUGAC); Luciferase reporter assay, ; Luciferase reporter assay, qRT-PCR, Other; PMID 19296470, 19935707, 17612493, 20026422
- PRKRA (protein activator of interferon induced protein kinase EIF2AK2): Luciferase reporter assay, Microarray, qRT-PCR, Western blot (site UCAUAGAUUCCAUCAACACUCCA, UCAUAGAUUCCAUCAACCCGCAA ); PMID 21937511
- RAB6B (RAB6B, member RAS oncogene family): Luciferase reporter assay, qRT-PCR; PMID 19296470
- FUT8 (fucosyltransferase 8): Luciferase reporter assay, qRT-PCR, Western blot; PMID 24130780
- PTPN1 (protein tyrosine phosphatase non-receptor type 1): Luciferase reporter assay; PMID 22807119
- NUMBL (NUMB like endocytic adaptor protein): Luciferase reporter assay, qRT-PCR (site UGUGGCAACGUUUUACAGUCUUG); PMID 19296470
- MEF2D (myocyte enhancer factor 2D): Luciferase reporter assay (site UGUUUGUGGUAACAGUGUGAGGU); Luciferase reporter assay; PMID 24390737, 27109478
- ATP1A2 (ATPase Na+/K+ transporting subunit alpha 2): Luciferase reporter assay, qRT-PCR; PMID 19296470
- HMOX1 (heme oxygenase 1): Western blot;qRT-PCR; PMID 20633528
- BAX (BCL2 associated X, apoptosis regulator): Western blot; PMID 18692484
- XPO6 (exportin 6): Luciferase reporter assay, qRT-PCR; PMID 19296470
- NOD2 (nucleotide binding oligomerization domain containing 2): Luciferase reporter assay, qRT-PCR, Western blot (site AAGAAAAAUAUGACCACACUCCA, AAGAAAAAUAUGACCUGUGACCA); PMID 23872065
- BCL2L2 (BCL2 like 2): Luciferase reporter assay, qRT-PCR, Western blot, Reporter assay;Western blot;Other (site GAGGAAGAAAUUAUUCACUCCAG); Immunohistochemistry, Luciferase reporter assay, Microarray, qRT-PCR, Western blot (site CACUCC); PMID 18692484, 27415790
- TBX19 (T-box transcription factor 19): Luciferase reporter assay, qRT-PCR; PMID 19296470
- ENTPD4 (ectonucleoside triphosphate diphosphohydrolase 4): Luciferase reporter assay, qRT-PCR; Luciferase reporter assay, qRT-PCR, Other; PMID 19296470, 24038734
- CCNG1 (cyclin G1): Reporter assay (site GUUCAGACUAGAUUGAACACUCCA); Western blot; Reporter assay;Western blot; qRT-PCR, Western blot; Reporter assay, Western blot, qRT-PCR, Other, Reporter assay;Western blot (site CAGACUAGAUUGAACACUCCA); Luciferase reporter assay, Western blotting, qRT-PCR (site UUCAGACUAGAUUGAACACUCCA); PMID 17616664, 19584283, 18692484, 27528885, 32256207, 37119591
- NFATC2IP (nuclear factor of activated T cells 2 interacting protein): Luciferase reporter assay, qRT-PCR; PMID 19296470
- CTDNEP1 (CTD nuclear envelope phosphatase 1): Luciferase reporter assay, qRT-PCR, Western blot; PMID 28287811
- ANK2 (ankyrin 2): Luciferase reporter assay, qRT-PCR; PMID 19296470
- DUSP2 (dual specificity phosphatase 2): Luciferase reporter assay, qRT-PCR; PMID 19296470
- FUNDC2 (FUN14 domain containing 2): Luciferase reporter assay, qRT-PCR; PMID 19296470
- IGF1R (insulin like growth factor 1 receptor): Luciferase reporter assay, qRT-PCR, Western blot (site UCUCCCCUUUCUGCUCACUCCAA); Luciferase reporter assay, qRT-PCR, Western blot (site UCUCCCCUUUCUGCUCACUCCA, UCUCCCCUUUCUGCUCAGACCA); Reporter assay;qRT-PCR; PMID 19726678, 23056576, 20884628
- GALNT10 (polypeptide N-acetylgalactosaminyltransferase 10): Luciferase reporter assay, qRT-PCR; Immunohistochemistry, In situ hybridization, qRT-PCR, Luciferase reporter assay, Immunoprecipitaion, Western blot (site CACACUCC); PMID 19296470, 25422324
- EGFR (epidermal growth factor receptor): Luciferase reporter assay, qRT-PCR, Western blot; PMID 28641303
- VEGFC (vascular endothelial growth factor C): ELISA, Luciferase reporter assay, qRT-PCR, Western blot; PMID 27508026
- RIMS1 (regulating synaptic membrane exocytosis 1): Luciferase reporter assay (site TCCCTCCTTTTATGAGTCACTCCACTTT); PMID 38144299
- SLC7A11 (solute carrier family 7 member 11): Luciferase reporter assay, qRT-PCR (site GCAUACUUGGAAGCACAGUCAUA, UGUUUGUGGUAACAAGUCAGUAU); PMID 19296470
- TRIB1 (tribbles pseudokinase 1): Luciferase reporter assay, qRT-PCR (site ACAAAAACAGGCAGUCAUC); PMID 19296470
- AKT3 (AKT serine/threonine kinase 3): Luciferase reporter assay, qRT-PCR; Immunoblot, Luciferase reporter assay, qRT-PCR; Luciferase reporter assay, qRT-PCR, Other, Immunoblot; PMID 19296470, 24244539, 19726678
- IL1A (interleukin 1 alpha): Luciferase reporter assay, qRT-PCR, Western blot; PMID 26239639
- UBAP2 (ubiquitin associated protein 2): Luciferase reporter assay, qRT-PCR; PMID 19296470
- CLIC4 (CLIC family member 4): Luciferase reporter assay, qRT-PCR; PMID 23793894
- LPIN1 (lipin 1): Luciferase reporter assay, qRT-PCR, Western blot; PMID 28287811
- FOXJ3 (forkhead box J3): Luciferase reporter assay, qRT-PCR; PMID 19296470
- AP3M2 (adaptor related protein complex 3 subunit mu 2): Luciferase reporter assay, qRT-PCR; PMID 19296470
- NT5C3A (5'-nucleotidase, cytosolic IIIA): Luciferase reporter assay (site UCCACCUCUCAACACACUCCU, UCCACCUCUCAACAAGUCUCU); PMID 23055569
- ZNF395 (zinc finger protein 395): GFP reporter assay (site TGCGTTCCATTTTCACACTTCA, TGCGTTCCATTTTGTGTGATCA); PMID 23221562
- GYS1 (glycogen synthase 1): qRT-PCR, Western blot, Northern blot; PMID 18073344
- ADAM10 (ADAM metallopeptidase domain 10): Luciferase reporter assay, qRT-PCR, Western blot (site ACAAUGGGAAAACUUCACUCCAA); Immunohistochemistry, Luciferase reporter assay, qRT-PCR (site CACUCCAA); Luciferase reporter assay, qRT-PCR, Western blot, Other, microarray; PMID 19726678, 25318895, 32512881
- SPRY2 (sprouty RTK signaling antagonist 2): Luciferase reporter assay, Microarray, qRT-PCR, Western blot; PMID 27943426
- PLD1 (phospholipase D1): Luciferase reporter assay, Western blotting, qRT-PCR (site CAGCAGCATTGACAGCACCTCCAG); PMID 32337269
- SMAD3 (SMAD family member 3): Luciferase reporter assay, Western blotting, qRT-PCR (site GUUUGUGGUAACAGUGUGAGGU); PMID 36982775
- G6PC3 (glucose-6-phosphatase catalytic subunit 3): Luciferase reporter assay, qRT-PCR; PMID 19296470
- PDK4 (pyruvate dehydrogenase kinase 4): Luciferase reporter assay, qRT-PCR, Western blot; PMID 26506419
- RAB11FIP1 (RAB11 family interacting protein 1): Luciferase reporter assay, qRT-PCR; PMID 19296470
- CBL (Cbl proto-oncogene): Luciferase reporter assay, Western blotting, Microarray, Flow cytometry (site UCAACACUCCCCU); PMID 33231565
- SRF (serum response factor): Luciferase reporter assay, qRT-PCR, Western blot (site AGGACUGAGCCCUCUCACUCCAG); PMID 19726678
- PKM (pyruvate kinase M1/2): Luciferase reporter assay, qRT-PCR, Western blot (site GCUGUCCUGCAGCAAACACUCCA); Microarray, Luciferase reporter assay, qRT-PCR, Western blot, PAR-CLIP; PMID 24466275, 33178345
- DSTYK (dual serine/threonine and tyrosine protein kinase): Luciferase reporter assay, qRT-PCR; Luciferase reporter assay, qRT-PCR, Other; PMID 19296470, 17612493
- PEG10 (paternally expressed 10): Luciferase reporter assay; PMID 27370270
- SLC7A1 (solute carrier family 7 member 1): Luciferase reporter assay, Western blot, Reporter assay;Other (site CAAACACCAUUGUCACACUCCA, ACAGUCCAUGAAAUUGUGACACUCCAC); Luciferase reporter assay, qRT-PCR; Luciferase reporter assay (site GGGAUUGAAAUUGUGCAUACUCCA, ACAGUCCAUGAAAUUGUGACACUCCA); PMID 17179747, 19296470, 16777601

Tested and not found to be a functional target (2):
- ACVR1C (activin A receptor type 1C): Luciferase reporter assay, Reporter assay; PMID 21224400
- BCL2L1 (BCL2 like 1): Western blot;qRT-PCR; PMID 18692484

Weak evidence from HITS-CLIP, PMID 19536157 (5):
IFNAR2 KIF6 MED7 SPECC1 SPTLC3

Weak evidence from HITS-CLIP, PMID 21572407 (13):
ACTR5, ANKRD36, COL13A1, DNAJB13, FANCC, GPR155, MAFF, MED29, RNF216, RRP36, ST3GAL1, THAP6, XPO5

Weak evidence from HITS-CLIP, PMID 22927820 (1):
ACOT9

Weak evidence from HITS-CLIP, PMID 23313552 (11):
- BCL2L15 (BCL2 like 15)
- C3orf62 (chromosome 3 open reading frame 62)
- KCNA7 (potassium voltage-gated channel subfamily A member 7)
- KIAA1143 (KIAA1143)
- LYRM4 (LYR motif containing 4)
- MRPS25 (mitochondrial ribosomal protein S25)
- NASP (nuclear autoantigenic sperm protein)
- PTPDC1 (protein tyrosine phosphatase domain containing 1)
- RUNDC1 (RUN domain containing 1)
- SLC35E1 (solute carrier family 35 member E1)
- SLC68A1 (solute carrier family 68 member 1)

Weak evidence from HITS-CLIP, PMID 23706177 (2):
- FLG2 (filaggrin 2)
- SAR1A (secretion associated Ras related GTPase 1A)

Weak evidence from HITS-CLIP, PMID 23824327 (180):
ZNF655 SMTNL2 RPS15A SEC23B CYB5D1 ESYT2 PGBD4 NFE2L1 ARIH2OS CCDC142 SLC16A10 SIK2 QPRT TSHZ2 UNC13A GK5 RNF19B SLC35E2B XIAP TEP1 SF3A1 SLC38A9 ZBTB8A OMD RBL1
WDR31 BAMBI CYP20A1 PLXDC2 VPS53 ACP6 TIAL1 BROX ROMO1 NKPD1 AGAP9 NCBP3 MEAF6 TERF2 TMCO1 BMS1 LRRC3C FAM120AOS ABCA6 CCS POLR2D RBM23 MYH11 SLC1A5 MTO1
KDELR1 PLEKHS1 PSMB5 SNTB2 ZNF786 RABL3 CHDH PRR23A C3 PDP2 TMEM168 NFX1 CENPM SLC31A1 ANKRD9 CINP HACD4 ZYG11B MKLN1 ALG1 MASTL XKR6 CNDP1 RFC2 ZNF431
SMG1 TAS2R5 TECPR1 LRAT CCR6 SLC16A5 TDRD1 SSTR2 FMN1 SLC60A2 SBNO1 TLCD4 ZNF841 MOGAT1 GARIN1A FADS6 FIG4 TMEM250 PGBD5 ZNF281 LILRA2 XKR4 WDR17 NIP7 ZNF573
DCAF7 CEP89 RGS9BP FLYWCH2 MAPK1 RNF157 JPH2 NAGK RPS6KA5 PTCD3 IBA57 ENTPD1 F2RL1 SLC35E3 HS3ST1 STXBP2 FAM217B NAA50 IL2RA METTL27 MPLKIP TCF23 LIMS1 OLA1 ADCY2
SPIB IYD GDE1 KRABD2 MRI1 PIGG DGKE HLA-E GP2 LRCH3 NKAP SGO1 PLEKHM3 ARHGEF5 MAP4K2 ORAI2 WWC1 AKR7L CLK4 MTAP KIF1C ADM2 SYNPO2L OPTN KAT7
ZNF74 KCMF1 PNRC1 ARL17B TMEM40 BMERB1 LIN52 POGLUT3 THAP2 DNPEP NOM1 ESF1 RAB10 NARS1 F2 TASL GRK3 VSIG1 TIGD6 INO80 YME1L1 DPY19L4 DUSP18 SLC25A33 PXMP4
GMEB1 ALG14 PTGR2 MRPL17 MED18

Weak evidence from HITS-CLIP, PMID 24906430 (10):
- ABL2 (ABL proto-oncogene 2, non-receptor tyrosine kinase)
- ANG (angiogenin)
- BTN3A2 (butyrophilin subfamily 3 member A2)
- HEBP2 (heme binding protein 2)
- PHLDA3 (pleckstrin homology like domain family A member 3)
- POM121L7P (POM121 transmembrane nucleoporin like 7 pseudogene)
- RHBDL2 (rhomboid like 2)
- SNX22 (sorting nexin 22)
- SYAP1 (synapse associated protein 1)
- ZFP14 (ZFP14 zinc finger protein)

Weak evidence from HITS-CLIP, PMID 27418678 (16):
- METTL2B (methyltransferase 2B, tRNA N3-cytidine)
- SLITRK3 (SLIT and NTRK like family member 3)
- GFPT1 (glutamine--fructose-6-phosphate transaminase 1)
- ZC3H15 (zinc finger CCCH-type containing 15)
- GLB1L (galactosidase beta 1 like)
- CALCOCO2 (calcium binding and coiled-coil domain 2)
- CRPPA (CDP-L-ribitol pyrophosphorylase A)
- FAM9B (family with sequence similarity 9 member B)
- TTLL12 (tubulin tyrosine ligase like 12)
- LRP2BP (LRP2 binding protein)
- TNIP3 (TNFAIP3 interacting protein 3)
- LUC7L (LUC7 like)
- UBE2G2 (ubiquitin conjugating enzyme E2 G2)
- PIGX (phosphatidylinositol glycan anchor biosynthesis class X)
- PTPN2 (protein tyrosine phosphatase non-receptor type 2)
- MAGT1 (magnesium transporter 1)

Weak evidence from Microarray, PMID 17612493 (142):
- USP10 (ubiquitin specific peptidase 10)
- PCLAF (PCNA clamp associated factor)
- OSBP2 (oxysterol binding protein 2)
- HLA-DQA1 (major histocompatibility complex, class II, DQ alpha 1)
- HECW2 (HECT, C2 and WW domain containing E3 ubiquitin protein ligase 2)
- MT4 (metallothionein 4)
- DYNC1H1 (dynein cytoplasmic 1 heavy chain 1)
- BRI3BP (BRI3 binding protein)
- SLC11A2 (solute carrier family 11 member 2)
- TOB2 (transducer of ERBB2, 2)
- MPV17 (mitochondrial inner membrane protein MPV17)
- MYCBP (MYC binding protein)
- TRAM2 (translocation associated membrane protein 2)
- DNAJB1 (DnaJ heat shock protein family (Hsp40) member B1)
- EP400 (E1A binding protein p400)
- TAFA3 (TAFA chemokine like family member 3)
- KATNAL1 (katanin catalytic subunit A1 like 1)
- PRR11 (proline rich 11)
- SUCLA2 (succinate-CoA ligase ADP-forming subunit beta)
- RBBP5 (RB binding protein 5, histone lysine methyltransferase complex subunit)
- SLC44A1 (solute carrier family 44 member 1)
- TCP11 (t-complex 11)
- EEIG1 (estrogen-induced osteoclastogenesis regulator 1)
- C1orf122 (chromosome 1 open reading frame 122)
- ABLIM1 (actin binding LIM protein 1)
- YKT6 (YKT6 vesicular SNARE protein)
- STAU2 (staufen double-stranded RNA binding protein 2)
- LUZP1 (leucine zipper protein 1)
- SCN4B (sodium voltage-gated channel beta subunit 4)
- LCA5 (lebercilin LCA5)
- LAMP1 (lysosome associated membrane protein 1)
- CDC42EP3 (CDC42 effector protein 3)
- CTPS1 (CTP synthase 1)
- CPNE5 (copine 5)
- ANKRD10 (ankyrin repeat domain 10)
- DENND2C (DENN domain containing 2C)
- POMGNT2 (protein O-linked mannose N-acetylglucosaminyltransferase 2 (beta 1,4-))
- STARD13 (StAR related lipid transfer domain containing 13)
- GTF3C6 (general transcription factor IIIC subunit 6)
- ARSB (arylsulfatase B)
- FBXO7 (F-box protein 7)
- SLC25A30 (solute carrier family 25 member 30)
- PFKFB2 (6-phosphofructo-2-kinase/fructose-2,6-biphosphatase 2)
- ART3 (ADP-ribosyltransferase 3 (inactive))
- PAK1 (p21 (RAC1) activated kinase 1)
- ADO (2-aminoethanethiol dioxygenase)
- RABGEF1 (RAB guanine nucleotide exchange factor 1)
- TRIM65 (tripartite motif containing 65)
- POMZP3 (POM121 and ZP3 fusion)
- MAPRE1 (microtubule associated protein RP/EB family member 1)
- POFUT1 (protein O-fucosyltransferase 1)
- PPP1R9B (protein phosphatase 1 regulatory subunit 9B)
- CEACAM8 (CEA cell adhesion molecule 8)
- CLEC11A (C-type lectin domain containing 11A)
- FOXK2 (forkhead box K2)
- GNL3L (G protein nucleolar 3 like)
- PLAGL2 (PLAG1 like zinc finger 2)
- BRCA2 (BRCA2 DNA repair associated)
- A2M (alpha-2-macroglobulin)
- KRT14 (keratin 14)
- UBE2L3 (ubiquitin conjugating enzyme E2 L3)
- SIRAL2 (SIR2 antiphage like 2)
- LRP11 (LDL receptor related protein 11)
- CPNE4 (copine 4)
- MAZ (MYC associated zinc finger protein)
- SMURF2 (SMAD specific E3 ubiquitin protein ligase 2)
- CLSPN (claspin)
- CDY2B (chromodomain Y-linked 2B)
- LMNB2 (lamin B2)
- HECTD3 (HECT domain E3 ubiquitin protein ligase 3)
- SPTLC1 (serine palmitoyltransferase long chain base subunit 1)
- PMP22 (peripheral myelin protein 22)
- ANKRD13C (ankyrin repeat domain 13C)
- PIP4K2A (phosphatidylinositol-5-phosphate 4-kinase type 2 alpha)
- RNF170 (ring finger protein 170)
- TRIM29 (tripartite motif containing 29)
- NPEPPS (aminopeptidase puromycin sensitive)
- C14orf39 (chromosome 14 open reading frame 39)
- CPA3 (carboxypeptidase A3)
- DMXL1 (Dmx like 1)
- PFDN1 (prefoldin subunit 1)
- ZNF233 (zinc finger protein 233)
- NLGN3 (neuroligin 3)
- ZBTB4 (zinc finger and BTB domain containing 4)
- ST6GALNAC4 (ST6 N-acetylgalactosaminide alpha-2,6-sialyltransferase 4)
- ZNF264 (zinc finger protein 264)
- USP28 (ubiquitin specific peptidase 28)
- NALCN (sodium leak channel, non-selective)
- SLC15A2 (solute carrier family 15 member 2)
- SOX2 (SRY-box transcription factor 2)
- IDS (iduronate 2-sulfatase)
- EYA4 (EYA transcriptional coactivator and phosphatase 4)
- WASF1 (WASP family member 1)
- ZSCAN4 (zinc finger and SCAN domain containing 4)
- PARP11 (poly(ADP-ribose) polymerase family member 11)
- CD83 (CD83 molecule)
- TLCD5 (TLC domain containing 5)
- ZNF321P (zinc finger protein 321, pseudogene)
- ATP7A (ATPase copper transporting alpha)
- NODAL (nodal growth differentiation factor)
- TBL1XR1 (TBL1X/Y related 1)
- GTF2H2 (general transcription factor IIH subunit 2)
- VHL (von Hippel-Lindau tumor suppressor)
- IFNA1 (interferon alpha 1)
- DNAJC18 (DnaJ heat shock protein family (Hsp40) member C18)
- SLC19A2 (solute carrier family 19 member 2)
- CHST3 (carbohydrate sulfotransferase 3)
- CSRP1 (cysteine and glycine rich protein 1)
- ZNF618 (zinc finger protein 618)
- PHKA1 (phosphorylase kinase regulatory subunit alpha 1)
- CHST12 (carbohydrate sulfotransferase 12)
- CASP7 (caspase 7)
- ZNF160 (zinc finger protein 160)
- SLC9A1 (solute carrier family 9 member A1)
- MARCKS (myristoylated alanine rich protein kinase C substrate)
- GNPDA2 (glucosamine-6-phosphate deaminase 2)
- MTPN (myotrophin)
- SPAG9 (sperm associated antigen 9)
- PYGO1 (pygopus family PHD finger 1)
- GPHB5 (glycoprotein hormone subunit beta 5)
- NCDN (neurochondrin)
- ATP13A3 (ATPase 13A3)
- SLC52A2 (solute carrier family 52 member 2)
- TBC1D22B (TBC1 domain family member 22B)
- B4GALT1 (beta-1,4-galactosyltransferase 1)
- BATF2 (basic leucine zipper ATF-like transcription factor 2)
- NMNAT2 (nicotinamide nucleotide adenylyltransferase 2)
- SSR3 (signal sequence receptor subunit 3)
- FSTL3 (follistatin like 3)
- SERAC1 (serine active site containing 1)
- TGFBRAP1 (transforming growth factor beta receptor associated protein 1)
- ORC2 (origin recognition complex subunit 2)
- ZCCHC2 (zinc finger CCHC-type containing 2)
- AKAP11 (A-kinase anchoring protein 11)
- DCTN5 (dynactin subunit 5)
- PEA15 (proliferation and apoptosis adaptor protein 15)
- MOB3B (MOB kinase activator 3B)
- ZNF658 (zinc finger protein 658)
- TMEM74 (transmembrane protein 74)
- HHAT (hedgehog acyltransferase)
- BPGM (bisphosphoglycerate mutase)
- PHF14 (PHD finger protein 14)

Weak evidence from Microarray, PMID 19296470 (2):
PHOX2A, DZIP1L

Weak evidence from Microarray, PMID 20633528 (1):
RAI14

Weak evidence from PAR-CLIP, PMID 20371350 (4):
ZNF322P1, HM13, PKNOX1, PRSS16

Weak evidence from PAR-CLIP, PMID 21572407 (7):
AP1S1, VMA21, ORC6, PPIC, RBM43, ERC1, HDDC2

Weak evidence from PAR-CLIP, PMID 22012620 (11):
ABCF1, GALNT3, HSPA4L, PARVB, PATZ1, RBM47, SIGLEC12, SLC4A1, TIMM29, YIPF4, YWHAB

Weak evidence from PAR-CLIP, PMID 22100165 (1):
- CYP3A5 (cytochrome P450 family 3 subfamily A member 5)

Weak evidence from PAR-CLIP, PMID 22291592 (1):
- PRMT3 (protein arginine methyltransferase 3)

Weak evidence from PAR-CLIP, PMID 23446348 (12):
- BIRC5 (baculoviral IAP repeat containing 5)
- CDK19 (cyclin dependent kinase 19)
- COPA (coat protein complex I subunit alpha)
- FBXO27 (F-box protein 27)
- GLUL (glutamate-ammonia ligase)
- GTF2F1 (general transcription factor IIF subunit 1)
- MCAM (melanoma cell adhesion molecule)
- NCAPD2 (non-SMC condensin I complex subunit D2)
- SLC2A3 (solute carrier family 2 member 3)
- TNRC6A (trinucleotide repeat containing adaptor 6A)
- TOMM70 (translocase of outer mitochondrial membrane 70)
- ZNF354B (zinc finger protein 354B)

Weak evidence from PAR-CLIP, PMID 23592263 (22):
- MAFK (MAF bZIP transcription factor K)
- REL (REL proto-oncogene, NF-kB subunit)
- G6PC1 (glucose-6-phosphatase catalytic subunit 1)
- PIGO (phosphatidylinositol glycan anchor biosynthesis class O)
- RAD21 (RAD21 cohesin complex component)
- UBTF (upstream binding transcription factor)
- OSBPL10 (oxysterol binding protein like 10)
- FBXO21 (F-box protein 21)
- SLC71A2 (solute carrier family 71 member 2)
- EFTUD2 (elongation factor Tu GTP binding domain containing 2)
- MRPL52 (mitochondrial ribosomal protein L52)
- WSB1 (WD repeat and SOCS box containing 1)
- CDKL1 (cyclin dependent kinase like 1)
- LRP3 (LDL receptor related protein 3)
- OLR1 (oxidized low density lipoprotein receptor 1)
- TNFSF14 (TNF superfamily member 14)
- ZSWIM1 (zinc finger SWIM-type containing 1)
- SUMO1 (small ubiquitin like modifier 1)
- MDM4 (MDM4 regulator of p53)
- FHL2 (four and a half LIM domains 2)
- CCDC43 (coiled-coil domain containing 43)
- CS (citrate synthase)

Weak evidence from PAR-CLIP, PMID 24398324 (5):
SLC7A5, ABCF2, ACER2, UTP4, ZNF485

Weak evidence from PAR-CLIP, PMID 26701625 (14):
ARL2, BLTP2, CALM3, H1-0, IST1, ISY1-RAB43, MAFG, MLF2, MSN, NIPA2, RAB43, RBM38, SH3GL1, SMCR8

Weak evidence from PAR-CLIP, PMID 27292025 (59):
KRI1, ARSA, VWC2, ZNF226, POFUT4, GRSF1, DBT, RACGAP1, MPRIP, EEF2K, MCM8, IFITM1, CISD2, MSRB1, GPR75, GPR161, MAPKAPK5, GALNT6, AKAP5, LYN, AK3, ZNF106, ALOX5AP, FFAR1, HEATR5A,
MLXIP, MOGAT3, MRPS23, APOBEC3A, UROS, MIMS2, ECE1, DOCK11, PRPF38A, ZNF347, SIGLEC6, GPSM2, NUDT3, AGO3, TUBD1, PIK3R2, MREG, BORCS7, CCDC170, SMYD4, QSOX1, TFDP2, PGCKA1, POLD4, ZNF154,
NOL10, SLC10A3, EMC3, MGAT1, ZNF320, VDR, KLHL7, SEC14L4, TIMM50

Weak evidence from Proteomics, PMID 17612493 (1):
- KRT18 (keratin 18)

Weak evidence from Proteomics, PMID 21750653 (18):
ANXA7 APMAP CALD1 CALR CALU CENPF CNN3 EFCAB6 ERP29 GLOD4 GSTM3 HCCS KRT10 PHPT1 PSMD10 PSPH SET UBE2K

Weak evidence from qRT-PCR, PMID 18073344 (1):
- GTF2B (general transcription factor IIB)

Weak evidence from qRT-PCR, PMID 22815988 (1):
CUX1

Weak evidence from qRT-PCR, PMID 24168656 (1):
- TGFB1 (transforming growth factor beta 1)
